Multifunctional role of Notch signaling in multiple myeloma
The multifunctional role of Notch signaling in multiple myeloma. Hayley M. Sabol, et al. J Cancer Metastasis Treat. ;7:20. PMC8589324, F1

Activation of the canonical Notch signaling pathway. Notch mediates the transmission of near-range signals by physical contact between adjacent cells. The sending signal cell expresses Notch ligands that bind to Notch receptors in the receiving signal cell. Upon binding, the intracellular portion of the Notch receptor undergoes sequential proteolytic cleavage by Adam enzymes and the γ-secretase complex. The cleavage by the γ-secretase complex frees the Notch intracellular domain (NICD) from the transmembrane Notch domain and it translocates to the nucleus. In the nucleus, NICD promotes a transcriptional switch by binding to RbpjK and displacing of co-repressors and promoting the recruitment of MAML proteins and other transcriptional activators, activating the gene transcription of Notch target genes of the Hes and Hey families.
